Automatic matches of the figure's words to Homo sapiens gene names (unchecked): SIRT1, POU2AF1, SLC7A11, TF, IRF3, SOD2

Caption: Metabolic and epigenetic functions of Kpr. Propionate-derived propionyl-CoA supports lysine propionylation on histones and non-histone proteins in the nucleus and mitochondria. Histone propionylation at enhancers and promoters modulates chromatin accessibility and gene expression programs linked to lipid metabolism, circadian rhythm, proliferation, inflammation, senescence, stress responses, and cancer. Propionylation of the transcriptional cofactor POU2AF1 enhances SLC7A11 transcription, whereas lysine substitution diminishes this activity. Propionylation of chromatin-associated repair factors tunes DNA damage responses. Sirtuin-dependent depropionylation influences protein stability through ubiquitin proteasome turnover, exemplified by HIF-1α control. In mitochondria, SOD2 propionylation reduces antioxidant function, increases ROS, and affects cell fate. Propionate catabolism links methylmalonate and methylcitrate pathways, providing a metabolic conduit to nuclear signaling and genome maintenance. Created in BioRender. Z.L. (2026) https://BioRender.com
Paper: Lysine Propionylation as a Metabolically Coupled PTM: Mechanisms, Functional Consequences, and Therapeutic Potentials. Zhuofan Liu, et al. Int J Mol Sci. 2026 Apr;27(7). PMC13073539, F4
Pathway figure: Metabolic and epigenetic functions of Kpr
